Organism: Pseudomonas aeruginosa PAO1
Location: Cytoplasmic
General function: DNA metabolic process
Specific function: endonuclease activity, hydrolase activity

Gene Ontology:
Function: endonuclease activity; hydrolase activity
Process: DNA metabolic process

Protein: exonuclease SbcD (sbcD, PA4281)